Novel non-canonical Wnt signature for prostate cancer aggressiveness
A novel non-canonical Wnt signature for prostate cancer aggressiveness. Elise Sandsmark, et al. Oncotarget. 2017 Feb 7;8(6):9572-9586. PMC5354754, F1

A. Canonical Wnt pathway. In the absence of Wnt signaling, the β-catenin destruction complex labels β-catenin for proteasomal degradation. In the presence of Wnt signaling, the destruction complex is inhibited, resulting in stabilization and nuclear translocation of β-catenin, activating transcription of target genes. B. Non-canonical planar cell polarity (PCP) pathway activates signaling cascades resulting in cytoskeletal changes, as well as alterations in cell polarity, movement and survival. C. Non-canonical Wnt/Calcium pathway signaling activates intracellular calcium, which in turn reduce cell adhesion through further signaling. D. Non-canonical Wnt5/Fzd2 pathway. Wnt5 signals via the FZD2 receptor and FYN activates STAT3 transcription leading to epithelial-mesenchymal transition (EMT) in cancer cells.

Candidate Homo sapiens genes, from OCR of the figure and alias matching: FZD2, FYN, JUN
